Sodium iodide I 123 (USP)
KEGG drug D05328
Also called: Sodium iodide (123I) (JP18); Iodocapsule 123 (TN)

## Properties
* Formula: NaI
* Exact mass: 145.8954
* Mol weight: 149.8942

## Efficacy
* Diagnostic aid, Radioactive agent

## Classification
* Anatomical Therapeutic Chemical (ATC) classification > V VARIOUS > V09 DIAGNOSTIC RADIOPHARMACEUTICALS > V09F THYROID > V09FX Various thyroid diagnostic radiopharmaceuticals > V09FX02 Sodium iodide (123I)
* Therapeutic category of drugs in Japan > 4  Agents affecting cellular function > 43  Radioactive drugs > 430  Radioactive drugs > 4300  Radioactive drugs
* Drugs listed in the Japanese Pharmacopoeia > Chemicals

## Comment
* Therapeutic category: 4300
* ATC code: V09FX02
* Product: D05328<JP/US>

## Cross-references
* CAS: 41927-88-2
* PubChem: 17398281
